L-(+)-Anaferine
KEGG compound C06183
Also called: Anapheline

## Properties
* Formula: C13H24N2O
* Exact mass: 224.1889
* Mol weight: 224.34

## Reactions
* Piperideine + Pelletierine <=> L-(+)-Anaferine (R05130)

## Pathways
* Tropane, piperidine and pyridine alkaloid biosynthesis (map00960)
* Biosynthesis of alkaloids derived from ornithine, lysine and nicotinic acid (map01064)
* Metabolic pathways (map01100)
* Biosynthesis of secondary metabolites (map01110)

## Classification
* Phytochemical compounds > Alkaloids > Alkaloids derived from lysine > Piperidine alkaloids

## Cross-references
* CAS: 19519-53-0
* PubChem: 8434
* ChEBI: 2702
* KNApSAcK: C00002016
* J-GLOBAL: J82.871H
